Curated chemical-gene interactions, Comparative Toxicogenomics Database
Organism: Rattus norvegicus

Effects on cell and tissue processes:
- the compound results in increased histamine secretion mediated by immunoglobulin, in Peritoneum, Mast Cells, Cells, Cultured (PMID 9243332)
- Morphine promotes the reaction [the compound results in increased histamine secretion mediated by immunoglobulin], in Peritoneum, Mast Cells, Cells, Cultured (PMID 9243332)
- the compound results in increased positive regulation of urine volume, in Urinary Tract (PMID 1437534)

Compound: Iopamidol (MeSH D007479)
